Automatic matches of the figure's words to Homo sapiens gene names (unchecked): OTUD7B, CCND1, MMP2, CDK2, MMP9

Caption: Long noncoding RNA 00976 promotes pancreatic cancer progression through OTUD7B by sponging miR-137 involving EGFR/MAPK pathway
Paper: Long noncoding RNA 00976 promotes pancreatic cancer progression through OTUD7B by sponging miR-137 involving EGFR/MAPK pathway. Shan Lei, et al. J Exp Clin Cancer Res. 2019;38:470. PMC6868788, F8
Pathway figure: Long noncoding RNA 00976 promotes pancreatic cancer progression through OTUD7B by sponging miR-137 involving EGFR/MAPK pathway
